Gene cluster studied by experiment.
Organism: Bacteroides ovatus
Genome: AAXF02000051.1, 282755-296970
Loci: BACOVA_03514-BACOVA_03520
Evidence: microarray
PMID: 22205877

Genes in order:

BACOVA_03514, 1-2277 (-): CAZyme, GH13_10
BACOVA_03515, 2441-3904 (-): hypothetical protein
BACOVA_03516, 3948-5120 (-): hypothetical protein
BACOVA_03517, 5156-6766 (-): transporter, TC 8.A.46.1.1
BACOVA_03518, 6796-9843 (-): transporter, TC 1.B.14.6.1
BACOVA_03519, 9949-12165 (-): CAZyme, GH97
BACOVA_03520, 12363-14216 (-): CAZyme, GH13_46

This is starch degradation locus of Bacteroides ovatus (PUL0421).